NifA regulon
Rhodopseudomonas palustris CGA009, RegPrecise 3

Biological process: Nitrogen fixation
Regulator family: Fis
Regulator locus tag: RPA4632
Regulog: NifA - Rhizobiales
Regulator type: Transcription factor
Regulation mode: activator
Size: 38 genes in 9 operons
Method: comparative genomics reconstruction; positions are relative to the first gene's start codon

Regulated operons:
- hupS-hupL-hupC. Site: TGTCAGCGCCGCAACC at -202 (score 3.7). Genes: hupS (RPA0962): Uptake hydrogenase small subunit precursor (EC 1.12.99.6); hupL (RPA0963): Uptake hydrogenase large subunit (EC 1.12.99.6); hupC (RPA0964): Ni,Fe-hydrogenase I cytochrome b subunit.
- nifE-nifN-nifX. Sites: TGTCAGATTCACAACA at -223 (score 4.4); TGTCGGATTTTTGACG at -198 (score 4.5). Genes: nifE (RPA1373): Nitrogenase FeMo-cofactor scaffold and assembly protein NifE; nifN (RPA1372): Nitrogenase FeMo-cofactor scaffold and assembly protein NifN; nifX (RPA1371): Nitrogenase FeMo-cofactor carrier protein NifX.
- fixB-fixA-fixC-fixX. Site: TGTCGCCTTCCCGACA at -184 (score 5.5). Genes: fixB (RPA4605): Electron transfer flavoprotein, beta subunit; fixA (RPA4604): Electron transfer flavoprotein, alpha subunit; fixC (RPA4603): Electron-transferring-flavoprotein dehydrogenase; fixX (RPA4602): Ferredoxin-like protein, FixX.
- iscN-nifU-nifS-nifV-nifW. Sites: CGTCGGCTTCACGACG at -140 (score 4); TGTCGGACCTCCGACA at -123 (score 5.3). Genes: iscN (RPA4610): Fe-S cofactor nitrogenase synthesis protein IscN; nifU (RPA4609): Iron-sulfur cluster assembly scaffold protein NifU; nifS (RPA4608): Cysteine desulfurase (EC 2.8.1.7), NifS subfamily; nifV (RPA4607): Homocitrate synthase (EC 2.3.3.14); nifW (RPA4606): Nitrogenase stabilizing/protective protein NifW.
- nifH-nifD-nifK-nifE-nifN-nifX-PF03270-PF05082-fdxB-nifQ. Site: TGTCGGATTCTAAACA at -252 (score 4.4). Genes: nifH (RPA4620): Nitrogenase (molybdenum-iron) reductase and maturation protein NifH; nifD (RPA4619): Nitrogenase (molybdenum-iron) alpha chain (EC 1.18.6.1); nifK (RPA4618): Nitrogenase (molybdenum-iron) beta chain (EC 1.18.6.1); nifE (RPA4617): Nitrogenase FeMo-cofactor scaffold and assembly protein NifE; nifN (RPA4616): Nitrogenase FeMo-cofactor scaffold and assembly protein NifN; nifX (RPA4615): Nitrogenase FeMo-cofactor carrier protein NifX; PF03270 (RPA4614): Conserved hypothetical protein, probably related to nitrogen fixation protein; PF05082 (RPA4613): Conserved hypothetical protein, probably related to nitrogen fixation protein; fdxB (RPA4612): Nitrogenase specific ferredoxin III protein FdxB; nifQ (RPA4611): Nitrogenase FeMo-cofactor synthesis molybdenum delivery protein NifQ.
- fdxN-nifB-frxA-hesB-RPA4627-PF05484-nifZ-nifZ-nifT. Sites: TGTCAGACTTGCGACA at -147 (score 5.1); TGTCGGGGGCCTTACA at -129 (score 4.3). Genes: fdxN (RPA4631): 4Fe-4S ferredoxin, nitrogenase-associated; nifB (RPA4630): Nitrogenase FeMo-cofactor synthesis FeS core scaffold and assembly protein NifB; frxA (RPA4629): 2(4Fe-4S) ferredoxin in Nif regulon, iron-sulfur compound bisynthesis; hesB (RPA4628): probable iron binding protein from the HesB_IscA_SufA family in Nif operon; RPA4627: Conserved hypothetical protein, associated with nitrogen fixation genes; PF05484 (RPA4626): LRV (FeS)4 cluster domain protein clustered with nitrogenase cofactor synthesis; nifZ (RPA4625): Nitrogen fixation protein NifZ; nifZ (RPA4624): Nitrogen fixation protein NifZ; nifT (RPA4623): Nitrogen fixation protein NifT.
- xdhC. Site: CGTTGGCTTTGCGACA at -111 (score 4.6). Genes: xdhC (RPA4634): Xanthine and CO dehydrogenases maturation factor, XdhC/CoxF family.
- cheY-nifO. Site: TGTCAGGTTTGCGACC at -147 (score 4.5). Genes: cheY (RPA1001): Predicted response regulator receiver protein; nifO (RPA1000): Nitrogenase-associated protein NifO.
- fixR. Sites: TGTCGCAAAGCCAACG at -161 (score 4.6); TGTCGTTGTGATGACA at -118 (score 3.7). Genes: fixR (RPA4633): Oxidoreductase, short chain dehydrogenase/reductase family.
